Disease: Lymphatic malformation
KEGG disease H00535
Category: Congenital malformation

Lymphatic malformation (LMPHM), formerly known as hereditary lymphedema (LMPH), is a form of generalized lymphatic dysplasia characterized by chronic lesions of the extremities due to insufficient lymphatic drainage. The dilated lymphatic channels that are not connected to the lymphatic vessels cause these edemas.

## Genes
(LMPHM1/LMPH1A) FLT4 (fms related receptor tyrosine kinase 4)
(LMPHM3/LMPH1C) GJC2 (gap junction protein gamma 2)
(LMPHM4/LMPH1D) VEGFC (vascular endothelial growth factor C)
(LMPHM6/LMPH3) PIEZO1 (piezo type mechanosensitive ion channel component 1 (Er blood group))
(LMPHM7) EPHB4 (EPH receptor B4)
(LMPHM8) CALCRL (calcitonin receptor like receptor)
(LMPHM9) CELSR1 (cadherin EGF LAG seven-pass G-type receptor 1)
(LMPHM10) ANGPT2 (angiopoietin 2)
(LMPHM11) TIE1 (tyrosine kinase with immunoglobulin like and EGF like domains 1)
(LMPHM12) MDFIC (MyoD family inhibitor domain containing)
(LMPHM13) THSD1 (thrombospondin type 1 domain containing 1)
(LMPHM14) ERG (ETS transcription factor ERG)

## Pathways
Calcium signaling pathway (hsa04020)
Rap1 signaling pathway (hsa04015)
PI3K-Akt signaling pathway (hsa04151)
Focal adhesion (hsa04510)
MAPK signaling pathway (hsa04010)
Cadherin signaling (hsa04519)

## Networks
WNT signaling (nt06505)
Integrin signaling (nt06548)
Cadherin signaling (nt06549)

## Subgroups
Hereditary lymphedema

## Classification
Human diseases in ICD-11 classification > 11 Diseases of the circulatory system > Disorders of lymphatic vessels or lymph nodes > BD93  Lymphoedema
Pathway-based classification of diseases > Signal transduction > nt06505  WNT signaling
Pathway-based classification of diseases > Cellular processes > nt06548  Integrin signaling
Pathway-based classification of diseases > Cellular processes > nt06549  Cadherin signaling

## Cross-references
ICD-11: BD93.0
MeSH: D008209
OMIM: 153100 613480 615907 616843 617300 618773 619319 619369 619401 620014 620244 620602

## References
Brouillard P and Vikkula M. Genetic causes of vascular malformations. Hum Mol Genet 16 Spec No. 2:R140-9 (2007) doi:10.1093/hmg/ddm211
Wang QK. Update on the molecular genetics of vascular anomalies. Lymphat Res Biol 3:226-33 (2005) doi:10.1089/lrb.2005.3.226
Karkkainen MJ et al. Missense mutations interfere with VEGFR-3 signalling in primary lymphoedema. Nat Genet 25:153-9 (2000) PMID:10835628 [LMPHM1]
Ferrell RE et al. GJC2 missense mutations cause human lymphedema. Am J Hum Genet 86:943-8 (2010) PMID:20537300 [LMPHM3]
Balboa-Beltran E et al. A novel stop mutation in the vascular endothelial growth factor-C gene (VEGFC) results in Milroy-like disease. J Med Genet 51:475-8 (2014) PMID:24744435 [LMPHM4]
Fotiou E et al. Novel mutations in PIEZO1 cause an autosomal recessive generalized lymphatic dysplasia with non-immune hydrops fetalis. Nat Commun 6:8085 (2015) PMID:26333996 [LMPHM6]
Li D et al. Pathogenic variant in EPHB4 results in central conducting lymphatic anomaly. Hum Mol Genet 27:3233-3245 (2018) PMID:29905864 [LMPHM7]
Mackie DI et al. hCALCRL mutation causes autosomal recessive nonimmune hydrops fetalis with lymphatic dysplasia. J Exp Med 215:2339-2353 (2018) PMID:30115739 [LMPHM8]
Maltese PE et al. Increasing evidence of hereditary lymphedema caused by CELSR1 loss-of-function variants. Am J Med Genet A 179:1718-1724 (2019) PMID:31215153 [LMPHM9]
Leppanen VM et al. Characterization of ANGPT2 mutations associated with primary lymphedema. Sci Transl Med 12:eaax8013 (2020) PMID:32908006 [LMPHM10]
Michelini S et al. TIE1 as a Candidate Gene for Lymphatic Malformations with or without Lymphedema. Int J Mol Sci 21:E6780 (2020) PMID:32947856 [LMPHM11]
Byrne AB et al. Pathogenic variants in MDFIC cause recessive central conducting lymphatic anomaly with lymphedema. Sci Transl Med 14:eabm4869 (2022) PMID:35235341 [LMPHM12]
Shamseldin HE et al. Identification of embryonic lethal genes in humans by autozygosity mapping and exome sequencing in consanguineous families. Genome Biol 16:116 (2015) PMID:26036949 [LMPHM13]
Greene D et al. Genetic association analysis of 77,539 genomes reveals rare disease etiologies. Nat Med 29:679-688 (2023) PMID:36928819 [LMPHM14]
